Pathway figure: Mycolic acid condensation reaction involves meromycolic acid activation by FadD32
Paper: Ser/Thr Phosphorylation Regulates the Fatty Acyl-AMP Ligase Activity of FadD32, an Essential Enzyme in Mycolic Acid Biosynthesis. Nguyen-Hung Le, et al. J Biol Chem. 2016 Oct 21;291(43):22793-22805. PMC5077212, F1
Automatic matches of the figure's words to Homo sapiens gene names (unchecked): MFAP1

Caption: Mycolic acid condensation reaction involves meromycolic acid activation by FadD32. The biosynthetic pathway of mycolic acid implicates the de novo synthesis and elongation of fatty acids operated by the mycobacterial fatty-acid synthases FAS-I and FAS-II, respectively. The FAS-II synthase products undergo further elongations, desaturations, and modifications differentiated by a family of methyltransferases to yield the very long-chain meromycolic chains. The meromycolic acid is activated into meromycoloyl-AMP by FadD32 and condensed with carboxylated acyl-CoA activated by the acyl-CoA carboxylase ACCase (AccA3–AccD4) to yield α-alkyl β-ketoester of trehalose that is reduced by CmrA to form the mature mycolic acid (trehalose monomycolate, TMM). R and R2 are long hydrocarbon chains.
